Alpha-Synuclein Handling by Microglia: Activating, Combating, and Worsening
Alpha-Synuclein Handling by Microglia: Activating, Combating, and Worsening. Ning Song, et al. Neurosci Bull. 2021 May;37(5):751-753. PMC8099942, F1

Transmitted α-synuclein (especially aggregated species) reaches adjacent microglia. Toll-like receptor (TLR) 2 mediates the intracellular signaling network, together with the NLRP3 inflammasome pathway, activating inflammatory responses in microglia. The interaction of α-synuclein and TLR4 induces transcriptional up-regulation of p62 via the NF-κB signaling pathway, directing it for degradation by lysosomes. The internalized α-synuclein can proceed to endosomes, multiple vesicle bodies, and lysosomes for degradation; alternatively, exosomes are released to spread the pathology.

Text mining of the figure suggests these Homo sapiens genes: TLR2, TLR4, NFKB1, NLRP3, GTF2H1, SQSTM1, KHDRBS1, NUP62, DCTN4
